a 5'-end NAD(+)-phospho-ribonucleoside in mRNA (cpd42936) in ModelSEED biochemistry

Consumed in:
- H2O + a 5'-end NAD(+)-phospho-ribonucleoside in mRNA <=> 2 H+ + Nicotinamide ribonucleotide + a 5'-end phospho-adenosine-phospho-ribonucleoside in mRNA (rxn54950)
- H2O + a 5'-end NAD(+)-phospho-ribonucleoside in mRNA <=> NAD + H+ + a 5'-end phospho-ribonucleoside in mRNA (rxn54951)